Possible Homo sapiens genes, matched automatically to the figure's text: TRAF3, FOS, FOSB, FOSL2, JUN, JUNB, FOSL1, JUND

Caption: Schematic pathway representation of coronaviral (CoV) RNA capping mechanism of showing the target step for proposed antiviral inhibitors against the SARS-CoV-2 N7-MTase resulting in viral RNA degradation by the host immune response and chemical structure of a viral RNA cap-2 formed at the 5’-end of genomic and sub-genomic RNAs.
Paper: Structure-based virtual screening and molecular dynamics simulation of SARS-CoV-2 Guanine-N7 methyltransferase (nsp14) for identifying antiviral inhibitors against COVID-19. Chandrabose Selvaraj, et al. J Biomol Struct Dyn. 2020 :1-12. PMC7332868, Figure 1
Pathway figure: Structure-based virtual screening and molecular dynamics simulation of SARS-CoV-2 Guanine-N7 methyltransferase (nsp14) for identifying antiviral inhibitors against COVID-19
